Pro-cancer activities of extracellular adenosine and therapeutic targets for improvement of cancer immunotherapy
A Metabolic Immune Checkpoint: Adenosine in Tumor Microenvironment. Akio Ohta. Front Immunol. 2016;7:109. PMC4809887, F1

Pro-cancer activities of extracellular adenosine and therapeutic targets for improvement of cancer immunotherapy. Tissue hypoxia in tumors increases extracellular adenosine production through induction of CD39 and CD73. Produced adenosine transmits immunosuppressive signals through adenosine receptors on various immune cells. A2AR stimulation in effector T cells (Teff) blocks T cell receptor signaling and impairs effector functions including IFN-γ production and cytotoxicity. In antigen-presenting cells (APC), signals through A2AR and A2BR reduce Th1-type cytokine milieu and induce tolerogenic APC. Interaction of Teff with these APC will impair activation of cellular immune response against cancer cells. Adenosine enhances immunoregulatory activity of regulatory T cells (Treg). The qualitative and quantitative increase of Treg results in stronger inactivation of antitumor immune response. In addition, adenosine can promote proliferation, survival and metastatic activity of cancer cells. Suppression of adenosine pathway will be able to weaken the intensity of immunosuppression in tumor microenvironment and direct effect on cancer cells. Potential target molecules are adenosine receptors (A2AR and A2BR) and adenosine-producing enzymes (CD39 and CD73). Oxygen supplementation can also decrease pro-cancer effects of adenosine as well as adenosine-independent immunosuppression by hypoxia.

Possible Homo sapiens genes, matched automatically to the figure's text: ENTPD1, NT5E, APC, IL12A, IL12B
